EC 5.3.3.8: dodecenoyl-CoA isomerase (BRENDA) (part 3 of 3)
Reaction: (3Z)-dodec-3-enoyl-CoA = (2E)-dodec-2-enoyl-CoA

Subunits:
- x * 27000, SDS-PAGE; Homo sapiens [Vydra 2008a]
- x * 28000, estimated from amino acid sequence; Homo sapiens [Vydra 2008a]
- x * 28735, calculation from nucleotide sequence; Homo sapiens [Kilponen 1994]
- x * 29000, SDS-PAGE in presence of 6 M urea; Sus scrofa [Palossari 1990a]
- x * 29256, calculation from nucleotide sequence of cDNA, the subunit is synthesized with an amino-terminal extrasequence of 35 amino acid residues and processed to the mature enzyme with MW 29256; Rattus norvegicus [Tomioka 1992]
- x * 29300, short chain preferring DELTA3,DELTA2-enoyl-CoA isomerase, calculation from cDNA-derived nucleotide sequence; Rattus norvegicus [Palossari 1991]
- x * 30000, SDS-PAGE in presence of 6 M urea; Homo sapiens [Palossari 1990a]
- x * 31000, SDS-PAGE in presence of 6 M urea; Bos taurus [Palossari 1990a]
- x * 39400, calculation from nucleotide sequence; Mus musculus [Geisbrecht 1999a]
- x * 39600, calculation from nucleotide sequence; Homo sapiens [Geisbrecht 1999a]
- x * 413000, calculated from amino acid sequence; Homo sapiens [Onwukwe 2015b]
- dimer; Sus scrofa, Homo sapiens, Bos taurus [Euler-Bertram 1990, Palossari 1990a]
- dimer (2 * 24000, SDS-PAGE); Cucumis sativus [Engeland 1991]
- dimer (2 * 29300, mitochondrial clofibrate-inducible short-chain isomerase); Rattus norvegicus [Kilponen 1992]
- dimer (2 * 30000, SDS-PAGE); Bos taurus, Rattus norvegicus [Euler-Bertram 1990, Li 2002]
- dimer (2 * 30000, SDS-PAGE, enzyme has a strong tendency to form a dimer, monomeric form is also active); Rattus norvegicus [Stoffel 1978]
- dimer (2 * 30000, liver and heart enzyme, SDS-PAGE in presence of 6 M urea); Rattus norvegicus [Palossari 1990a]
- dimer (2 * 30000, myocardium, SDS-PAGE); Homo sapiens [Kilponen 1993]
- dimer (2 * 47000, SDS-PAGE); Sus scrofa [Miscowicz 1979]
- dimer (x * 32254, calculation from nucleotide sequence); Rattus norvegicus [Muller-Newen 1991]
- hexamer; Saccharomyces cerevisiae [Mursula 2004]
- hexamer (6 * 32000, SDS-PAGE); Saccharomyces cerevisiae [Mursula 2000]
- monomer (1 * 75000, multifunctional enzyme with activity of EC 5.3.3.8, EC 4.2.1.17 and EC 1.1.1.35, SDS-PAGE); Mus musculus [Stark 1994]
- monomer (1 * 78000, liver, SDS-PAGE); Homo sapiens [Kilponen 1993]
- monomer (1 * 78000, trifunctional enzyme which exhibits the activities of EC 5.3.3.8, EC 4.2.1.17 and EC 1.1.1.35, SDS-PAGE); Rattus norvegicus [Palossari 1990b]
- monomer (1 * 78511, peroxisomal isoenzyme, which is a part of a multifunctional protein); Rattus norvegicus [Kilponen 1992]
- tetramer (2 * 42000 + 2 * 78000, multienzyme complex which exhibits activity of EC 4.2.1.17, EC 1.1.1.35, EC 2.3.1.16, EC 5.1.2.3 and EC 5.3.3.8, SDS-PAGE); Escherichia coli [Pawar 1981]
- trimer (crystallographic analysis); Homo sapiens, Rattus sp. [Partanen 2004, Hubbard 2005]

Molecular weight:
- 170000 Da (gel filtration); Saccharomyces cerevisiae [Mursula 2004]
- 170000 Da (gel filtration, dynamic light-scattering); Saccharomyces cerevisiae [Mursula 2000]
- 200000 Da (long-chain isomerase, gel filtration); Rattus norvegicus [Kilponen 1990, Kilponen 1992]
- 24000 Da (2 * 24000, SDS-PAGE); Cucumis sativus [Engeland 1991]
- 26000 Da (AtECI1, AtECI2, AtECI3, all three proteins consist of 240 amino acids, predicted mass. AtECI2 and AtECI3 share 77% identity over the whole protein, and both are located in tandem on chromosome 4, separated by 1314 bp); Arabidopsis thaliana [Goepfert 2008]
- 260000 Da (multienzyme complex which exhibits activity of EC 4.2.1.17, EC 1.1.1.35, EC 2.3.1.16, EC 5.1.2.3 and EC 5.3.3.8, gel filtration); Escherichia coli [Pawar 1981]
- 27000 Da (determined by 2-D gel electrophoresis); Homo sapiens [Vydra 2008a]
- 28000 Da (theoretical); Homo sapiens [Vydra 2008a]
- 28735 Da (x * 28735, calculation from nucleotide sequence); Homo sapiens [Kilponen 1994]
- 29000 Da (x * 29000, SDS-PAGE in presence of 6 M urea); Sus scrofa [Palossari 1990a]
- 29256 Da (x * 29256, calculation from nucleotide sequence of cDNA, the subunit is synthesized with an amino-terminal extrasequence of 35 amino acid residues and processed to the mature enzyme with MW 29256); Rattus norvegicus [Tomioka 1992]
- 29300 Da (2 * 29300, mitochondrial clofibrate-inducible short-chain isomerase); Rattus norvegicus [Kilponen 1992]
- 29300 Da (x * 29300, short chain preferring DELTA3,DELTA2-enoyl-CoA isomerase, calculation from cDNA-derived nucleotide sequence); Rattus norvegicus [Palossari 1991]
- 30000 Da (2 * 30000, SDS-PAGE); Bos taurus, Rattus norvegicus [Euler-Bertram 1990, Li 2002]
- 30000 Da (2 * 30000, SDS-PAGE, enzyme has a strong tendency to form a dimer, monomeric form is also active); Rattus norvegicus [Stoffel 1978]
- 30000 Da (2 * 30000, liver and heart enzyme, SDS-PAGE in presence of 6 M urea); Rattus norvegicus [Palossari 1990a]
- 30000 Da (2 * 30000, myocardium, SDS-PAGE); Homo sapiens [Kilponen 1993]
- 30000 Da (x * 30000, SDS-PAGE in presence of 6 M urea); Homo sapiens [Palossari 1990a]
- 31000 Da (x * 31000, SDS-PAGE in presence of 6 M urea); Bos taurus [Palossari 1990a]
- 32000 Da (6 * 32000, SDS-PAGE); Saccharomyces cerevisiae [Mursula 2000]
- 32254 Da (x * 32254, calculation from nucleotide sequence); Rattus norvegicus [Muller-Newen 1991]
- 39400 Da (x * 39400, calculation from nucleotide sequence); Mus musculus [Geisbrecht 1999a]
- 39600 Da (x * 39600, calculation from nucleotide sequence); Homo sapiens [Geisbrecht 1999a]
- 42000 Da (2 * 42000 + 2 * 78000, multienzyme complex which exhibits activity of EC 4.2.1.17, EC 1.1.1.35, EC 2.3.1.16, EC 5.1.2.3 and EC 5.3.3.8, SDS-PAGE); Escherichia coli [Pawar 1981]
- 47000 Da (2 * 47000, SDS-PAGE); Sus scrofa [Miscowicz 1979]
- 50000 Da (gel filtration); Cucumis sativus [Engeland 1991]
- 60000 Da (gel filtration); Sus scrofa, Bos taurus, Rattus norvegicus [Miscowicz 1979, Euler-Bertram 1990, Li 2002]
- 70000 Da (liver, monomeric enzyme, gel filtration); Homo sapiens [Kilponen 1993]
- 70000 Da (myocardium, dimeric enzyme, gel filtration); Homo sapiens [Kilponen 1993]
- 73000 Da (liver, sucrose density gradient centrifugation); Rattus norvegicus [Palossari 1990a]
- 75000 Da (multifunctional enzyme with activity of EC 5.3.3.8, EC 4.2.1.17 and EC 1.1.1.35, gel filtration); Mus musculus [Stark 1994]
- 78000 Da (1 * 78000, liver, SDS-PAGE); Homo sapiens [Kilponen 1993]
- 78000 Da (1 * 78000, trifunctional enzyme which exhibits the activities of EC 5.3.3.8, EC 4.2.1.17 and EC 1.1.1.35, SDS-PAGE); Rattus norvegicus [Palossari 1990b]
- 78000 Da (2 * 42000 + 2 * 78000, multienzyme complex which exhibits activity of EC 4.2.1.17, EC 1.1.1.35, EC 2.3.1.16, EC 5.1.2.3 and EC 5.3.3.8, SDS-PAGE); Escherichia coli [Pawar 1981]
- 78511 Da (1 * 78511, peroxisomal isoenzyme, which is a part of a multifunctional protein); Rattus norvegicus [Kilponen 1992]
- 80000 Da (heart, gel filtration); Rattus norvegicus [Palossari 1990a]
- 81000 Da (liver, gel filtration); Rattus norvegicus [Palossari 1990a]
- 83000 Da (trifunctional enzyme which exhibits the activities of EC 5.3.3.8, EC 4.2.1.17 and EC 1.1.1.35, gel filtration); Rattus norvegicus [Palossari 1990b]
- 91000 Da (equilibrium ultracentrifugation); Sus scrofa [Miscowicz 1979]

pH optimum:
- 7; Mus musculus [Stark 1994]
- 7-9; Rattus norvegicus [Stoffel 1979]
- 7.5-8 (phosphate buffer); Rattus norvegicus [Li 2002]
- 9; Cucumis sativus [Engeland 1991]

pH range:
- 5-9 (pH 5: about 50% of maximal activity, pH 7-9: maximal activity); Bos taurus [Euler-Bertram 1990]
- 6-8.5 (at least 60% of maximal activity over the pH range 6 to 8.5); Rattus norvegicus [Li 2002]

Temperature optimum:
- 37 °C; Mus musculus [Stark 1994]

pI:
- 6 (estimated from amino acid sequence); Homo sapiens [Vydra 2008a]
- 6 (theoretical); Homo sapiens [Vydra 2008a]
- 6.3 (determined by 2-D gel electrophoresis); Homo sapiens [Vydra 2008a]
- 6.3 (isoelectric focusing); Homo sapiens [Vydra 2008a]
- 6.7 (AtECI1); Arabidopsis thaliana [Goepfert 2008]
- 7.3 (AtECI3); Arabidopsis thaliana [Goepfert 2008]
- 8.6 (AtECI2); Arabidopsis thaliana [Goepfert 2008]

Thermal stability:
- 23 °C (8 h, stable at room temperature); Rattus norvegicus [Li 2002]
- 4 °C (slow loss of activity); Rattus norvegicus [Stoffel 1979]
- 57 °C (melting temperature); Homo sapiens [Onwukwe 2015b]
- 67 °C (melting temperature); Saccharomyces cerevisiae [Onwukwe 2015a]

Storage:
- -20°C, stable for more than 3 years; Rattus norvegicus [Stoffel 1979]
- -80°C, stable for at least 6 months; Rattus norvegicus [Li 2002]
- 0-4°C, slow loss of activity; Rattus norvegicus [Stoffel 1979]
- 4°C, stable for 2 days; Rattus norvegicus [Li 2002]

Oxidation stability:
- loss of activity by photooxidation of His residue at neutral pH in presence of rose bengal; Bos taurus [Euler-Bertram 1990]

Crystal structure:
- crystal structure of DELTA3,DELTA2-enoyl-CoA isomerase complexed with the substrate analogue octanoyl-CoA has been refined a 1.3 angstrom resolution; Homo sapiens [Partanen 2004]
- enzyme in the presence of 5 mM acetoacetyl-CoA or 1.8 mM octanoyl-CoA, sitting drop vapor diffusion method, using 100 mM MES pH 6.5, 1.6 M (NH4)2SO4, 10% (w/v) dioxane; Saccharomyces cerevisiae [Onwukwe 2015a]
- hanging drop vapor diffusion method, 2.1 A structure of a tight hexameric crystal form of the enzyme; Saccharomyces cerevisiae [Mursula 2004]
- sitting drop vapor diffusion method, using 100 mM MES pH 6.5, 1 M (NH4)2SO4; Homo sapiens [Onwukwe 2015b]
- vapor diffusion method, unit-cell parameters a = 116.0, b = 116.0, c = 122.9 A, crystals likely have P6322 symmetry; Saccharomyces cerevisiae [Mursula 2000]

Cloning:
- expressed in Escherichia coli BL21(DE3) cells; Saccharomyces cerevisiae, Rattus norvegicus, Mus musculus, Homo sapiens [Onwukwe 2015a, Van Weeghel 2014, Onwukwe 2015b]
- expressed in Escherichia coli DH5alpha cells; Hepacivirus C [Rasmussen 2011]
- expression in Escherichia coli; Saccharomyces cerevisiae, Homo sapiens, Rattus sp., Rattus norvegicus [Geisbrecht 1998, Partanen 2004, Hubbard 2005, Yu 2006]
- heterologously expressed in Sacchcaromyces cerevisiae. In vivo enzyme activity tests of the proteins encoded by AtECI1, AtECI2, and AtECI3 by complementation of the Saccharomyces cerevisiae double mutant eciDELTAdci1DELTA with deletions of the genes, DELTA2,DELTA3-enoyl-CoA isomerase and DELTA3,4,DELTA2,4-dienoyl CoA isomerase; Arabidopsis thaliana [Goepfert 2008]
- multienzyme complex; Escherichia coli [Spratt 1984]
- overexpression in Escherichia coli; Rattus norvegicus [Li 2002]
- wild type and mutant enzymes expressed in Escherichia coli; Rattus norvegicus [Muller-Newen 1993]

Purification:
- 4 enzyme forms: pI 7.27 enzyme, pI 7.01 enzyme, pI 6.83 enzyme, pI 6.57 enzyme; Sus scrofa [Miscowicz 1979]
- ECI, MECI and MFE1; Rattus norvegicus [Zhang 2002]
- enzyme consistently copurifies with glutathione S-transferase; Homo sapiens [Takahashi 1994]
- gel filtration; Homo sapiens [Partanen 2004]
- partial, multienzyme complex of fatty acid oxidation; Escherichia coli [Yang 1988, Yang 1995]
- recombinant enzyme; Homo sapiens [Geisbrecht 1999a]
- Talon column chromatography and Superdex 200 gel filtration; Saccharomyces cerevisiae, Homo sapiens [Onwukwe 2015a, Onwukwe 2015b]
- trifunctional enzyme which exhibits the activities of EC 5.3.3.8, EC 4.2.1.17 and EC 1.1.1.35; Rattus norvegicus [Palossari 1990b]

Application:
- medicine (decreased levels of 2,3-trans-enoyl-CoA isomerase might have impact on the aberrant behaviour of cancer cells); Homo sapiens [Vydra 2008a]
- medicine (enzyme is involved in controlling host metabolic reprogramming during hepatitis C virus infection. Hepatitis C virus growth and RNA replication in hepatoma cell lines stably expressing dodecenoyl coenzyme A delta isomerase-targeting short hairpin RNA (shRNA) are abrogated, indicating that dodecenoyl coenzyme A delta isomerase is required for productive infection. Pharmacologic inhibition of fatty acid oxidation also blocks hepatitis C virus replication. Production of infectious hepatitis C virus is restored by overexpression of an shRNA-resistant dodecenoyl coenzyme A delta isomerase allele); Homo sapiens [Rasmussen 2011]
- medicine (in primary cultures of epithelial cells from 23 breast cancer tissue samples, nucleophosmin is increased in the group with metastases. The levels of 2,3-trans-enoyl-CoA isomerase and glutathione peroxidase 1 are decreased); Homo sapiens [Vydra 2008a]

Names used:
- 2,3-trans-enoyl-CoA isomerase; Homo sapiens [Vydra 2008a, Vydra 2008b]
- 3,2-trans-Enoyl-CoA isomerase; Homo sapiens [Vydra 2008a]
- 3,2-trans-enoyl-coenzyme A isomerase; Homo sapiens [Walewski 2010]
- AtECI1; Arabidopsis thaliana [Goepfert 2008]
- AtECI2; Arabidopsis thaliana [Goepfert 2008]
- AtECI3; Arabidopsis thaliana [Goepfert 2008]
- DCI; Homo sapiens, Hepacivirus C [Walewski 2010, Rasmussen 2011]
- DELTA3,DELTA2-enoyl CoA isomerase; Arabidopsis thaliana [Goepfert 2008]
- DELTA3,DELTA2-enoyl-CoA isomerase; Mus musculus, Homo sapiens, Saccharomyces cerevisiae, Escherichia coli, Rattus norvegicus [Geisbrecht 1999a, Robert 2005, Bogdawa 2005, Ren 2004, Partanen 2004, Geisbrecht 1999b, Onwukwe 2015a, Van Weeghel 2014, Onwukwe 2015b]
- Delta3-Delta2-enoyl-CoA isomerase; Rattus norvegicus [Yu 2006]
- DELTA3DELTA2-enoyl CoA isomerase; Rattus norvegicus [Justus 2014]
- dodecenoyl coenzyme A DELTA isomerase; Hepacivirus C, Homo sapiens [Rasmussen 2011]
- dodecenoyl-coenzyme A DELTA isomerase; Homo sapiens [Walewski 2010]
- ECI; Rattus norvegicus, Arabidopsis thaliana, Mus musculus [Gurvitz 1999, Goepfert 2008, Justus 2014, Van Weeghel 2014]
- ECI (monofunctional enoyl CoA isomerase); Rattus norvegicus [Zhang 2002]
- ECI1; Saccharomyces cerevisiae, Homo sapiens [Geisbrecht 1998, Rasmussen 2011, Onwukwe 2015a]
- Eci1p; Saccharomyces cerevisiae [Mursula 2004, Geisbrecht 1999b]
- ECI2; Saccharomyces cerevisiae, Homo sapiens [Onwukwe 2015a, Onwukwe 2015b]
- Eci3 (isoform); Rattus norvegicus, Mus musculus [Van Weeghel 2014]
- MECI (mitochondrial enoyl-CoA isomerase, present only in the mitochondria); Rattus norvegicus [Zhang 2002]
- MFE1 (multifunctional enzyme 1); Rattus norvegicus [Zhang 2002]
- PECI; Mus musculus, Homo sapiens [Geisbrecht 1999a]

Organism:
- multienzyme complex of fatty acid oxidation; Escherichia coli [Yang 1988, Spratt 1984]

References:
[Pawar 1981] Pawar, S.; Schulz, H. The structure of the multienzyme complex of fatty acid oxidation from Escherichia coli (1981), J. Biol. Chem., 256, 3894-3899.
[Yang 1988] Yang, S.Y.; Li, J.; He, X.Y.; Cosloy, S.D.; Schulz, H. Evidence that the fadB gene of the fadAB operon of Escherichia coli encodes 3-hydroxyacyl-coenzyme A (CoA) epimerase, DELTA3-cis-DELTA2-trans-enoyl-CoA isomerase, and enoyl-CoA hydratase in addition to 3-hydroxyacyl-CoA dehydrogenase (1988), J. Bacteriol., 170, 2543-2548.
[Stoffel 1979] Stoffel, W.; Ecker, W. DELTA3-cis,DELTA2-trans-Enoyl-CoA isomerase from rat liver mitochondria (1979), Methods Enzymol., 14, 99-105.
[Miscowicz 1979] Miscowicz, F.M.; Bloch, K. Purification of hog liver isomerase. Mechanism of isomerization of 3-alkenyl and 3-alkynyl thioesters (1979), J. Biol. Chem., 254, 5868-5877.
[Stoffel 1978] Stoffel, W.; Grol, M. Purification and properties of 3-cis-2-trans-enoyl-CoA isomerase (dodecenyl-CoA DELTA-isomerase) from rat liver mitochondria (1978), Hoppe-Seyler's Z. Physiol. Chem., 359, 1777-1782.
[Spratt 1984] Spratt, S.K.; Black, P.N.; Ragozzino, M.M.; Nunn, W.D. Cloning, mapping, and expression of genes involved in the fatty acid-degradative multienzyme complex of Escherichia coli (1984), J. Bacteriol., 158, 535-542.
[Muller-Newen 1991] Muller-Newen, G.; Stoffel, W. Mitochondrial 3-2trans-enoyl-CoA isomerase. Purification, cloning, expression, and mitochondrial import of the key enzyme of unsaturated fatty acid beta-oxidation (1991), Biol. Chem. Hoppe-Seyler, 372, 613-624.
[Euler-Bertram 1990] Euler-Bertram, S.; Stoffel, W. Purification and characterization of bovine liver 3-cis-2-trans-enoyl-CoA isomerase (1990), Biol. Chem. Hoppe-Seyler, 371, 603-610.
[Stark 1994] Stark, A.; Meijer, J. Purification and characterization of a multifunctional enzyme from mouse liver peroxisomes (1994), Comp. Biochem. Physiol. B, 108, 471-480.
[Yang 1995] Yang, S.Y.; He, X.Y.; Schulz, H. Glutamate 139 of the large alpha-subunit is the catalytic base in the dehydration of both D- and L-3-hydroxyacyl-coenzyme A but not in the isomerization of DELTA3,DELTA2-enoyl-coenzyme A catalyzed by the multienzyme complex of fatty acid oxidation from Escherichia coli (1995), Biochemistry, 34, 6441-6447.
[Tomioka 1992] Tomioka, Y.; Hirose, A.; Moritani, H.; Hishinuma, T.; Hashimoto, T.; Mizugaki, M. cDNA cloning of mitochondrial delta3,delta2-enoyl-CoA isomerase of rat liver (1992), Biochim. Biophys. Acta, 1130, 109-112.
[Palossari 1990a] Palossari, P.M.; Kilponen, J.M.; Sormunen, R.T.; Hassinen, I.E.; Hiltunen, J.K. DELTA3,DELTA2-Enoyl-CoA isomerases. Characterization of the mitochondrial isoenzyme in the rat (1990), J. Biol. Chem., 265, 3347-3353.
[Palossari 1990b] Palossari, P.M.; Hiltunen, J.K. Peroxisomal bifunctional protein from rat liver is a trifunctional enzyme possessing 2-enoyl-CoA hydratase, 3-hydroxyacyl-CoA dehydrogenase, and DELTA3,DELTA2-enoyl-CoA isomerase activities (1990), J. Biol. Chem., 265, 2446-2449.
[Kilponen 1994] Kilponen, J.M.; Häyrinen, H.M.; Rehn, M.; Hiltunen, J.K. cDNA cloning and amino acid sequence of human mitochondrial DELTA3DELTA2-enoyl-CoA isomerase: comparison of the human enzyme with its rat counterpart, mitochondrial short-chain isomerase (1994), Biochem. J., 300, 1-5.
[Takahashi 1994] Takahashi, Y.; Hirata, Y.; Burstein, Y.; Listowsky, I. DELTA3,DELTA2-enoyl-CoA isomerase is the protein that copurifies with human glutathione S-transferase from S-hexylglutathione affinity matrices (1994), Biochem. J., 304, 849-852.
[Kilponen 1990] Kilponen, J.M.; Palosaari, P.M.; Hiltunen, J.K. Occurence of a long-chain DELTA3,DELTA2-enoyl-CoA isomerase in rat liver (1990), Biochem. J., 269, 223-226.
[Kilponen 1993] Kilponen, J.M.; Hiltunen, J.K. beta-Oxidation of unsaturated fatty acids in humans. Isoforms of DELTA3,DELTA2-enoyl-CoA isomerase (1993), FEBS Lett., 322, 299-303.
[Engeland 1991] Engeland, K.; Kindl, H. Purification and characterization of a plant peroxisomal DELTA2,DELTA3-enoyl-CoA isomerase acting on 3-cis-enoyl-CoA and 3-trans-enoyl-CoA (1991), Eur. J. Biochem., 196, 699-705.
[Palossari 1991] Palossari, P.M.; Vihinen, M.; Mäntsälä.P.I.; Alexson, S.E.H.; Pihlajaniemi, T.; Hiltunen, J.K. Amino acid sequence similarities of the mitochondrial short chain DELTA3,DELTA2-enoyl-CoA isomerase and peroxisomal multifunctional DELTA3,DELTA2-enoyl-CoA isomerase, 2-enoyl-CoA hydratase, 3-hydroxyacyl-CoA dehydrogenase enzyme in rat liver. The proposed occurence of isomerization and hydratation in the same catalytic domain of the multifunctional enzyme (1991), J. Biol. Chem., 266, 10750-10753.
[Kilponen 1992] Kilponen, J.M.; Palosaari, P.M.; Sormunen, R.T.; Vihinen, M.; Hiltunen, J.K. Isoenzymes of DELTA3,DELTA2-enoyl-CoA isomerase in rat liver (1992), Prog. Clin. Biol. Res. , 375, 33-40.
[Muller-Newen 1993] Muller-Newen, G.; Stoffel, W. Site-directed mutagenesis of putative active-site amino acid residues of 3,2-trans-enoyl-CoA isomerase, conserved within the low-homology isomerase/hydratase enzyme family (1993), Biochemistry, 32, 11405-11412.
[Mursula 2000] Mursula, A.M.; van Aalten, D.M.; Modis, Y.; Hiltunen, J.K.; Wierenga, R.K. Crystallization and X-ray diffraction analysis of peroxisomal DELTA3-DELTA2-enoyl-CoA isomerase from Saccharomyces cerevisiae (2000), Acta Crystallogr. Sect. D, 56, 1020-1023.
[Gurvitz 1999] Gurvitz, A.; Wabnegger, L.; Yagi, A.I.; Binder, M.; Hartig, A.; Ruis, H.; Hamilton, B.; Dawes, I.W.; Hiltunen, J.K.; Rottensteiner, H. Function of human mitochondrial 2,4-dienoyl-CoA reductase and rat monofunctional DELTA3-DELTA2-enoyl-CoA isomerase in beta-oxidation of unsaturated fatty acids (1999), Biochem. J., 344, 903-914.
[Mursula 2004] Mursula, A.M.; Hiltunen, J.K.; Wierenga, R.K. Structural studies on DELTA3-DELTA2-enoyl-CoA isomerase: the variable mode of assembly of the trimeric disks of the crotonase superfamily (2004), FEBS Lett., 557, 81-87.
[Geisbrecht 1998] Geisbrecht, B.V.; Zhu, D.; Schulz, K.; Nau, K.; Morrell, J.C.; Geraghty, M.; Schulz, H.; Erdmann, R.; Gould, S.J. Molecular characterization of Saccharomyces cerevisiae DELTA3, DELTA2-enoyl-CoA isomerase (1998), J. Biol. Chem., 273, 33184-33191.
[Geisbrecht 1999a] Geisbrecht, B.V.; Zhang, D.; Schulz, H.; Gould, S.J. Characterization of PECI, a novel monofunctional DELTA(3),DELTA(2)-enoyl-CoA isomerase of mammalian peroxisomes (1999), J. Biol. Chem., 274, 21797-21803.
[Zhang 2002] Zhang, D.; Yu, W.; Geisbrecht, B.V.; Gould, S.J.; Sprecher, H.; Schulz, H. Functional characterization of DELTA3,DELTA2-enoyl-CoA isomerases from rat liver (2002), J. Biol. Chem., 277, 9127-9132.
[Li 2002] Li, D.; Wong, C.K.; Yu, W.H.; Li, P. Cloning, expression, and purification of the functional DELTA3-DELTA2-enoyl-CoA isomerase fusion protein (2002), Protein Expr. Purif., 26, 35-41.
[Robert 2005] Robert, J.; Marchesini, S.; Delessert, S.; Poirier, Y. Analysis of the beta-oxidation of trans-unsaturated fatty acid in recombinant Saccharomyces cerevisiae expressing a peroxisomal PHA synthase reveals the involvement of a reductase-dependent pathway (2005), BIOCHIM. BIOPHYS. ACTA, 1734, 169-177.
[Bogdawa 2005] Bogdawa, H.; Delessert, S.; Poirier, Y. Analysis of the contribution of the beta-oxidation auxiliary enzymes in the degradation of the dietary conjugated linoleic acid 9-cis-11-trans-octadecadienoic acid in the peroxisomes of Saccharomyces cerevisiae (2005), BIOCHIM. BIOPHYS. ACTA, 1735, 204-213.
[Ren 2004] Ren, Y.; Aguirre, J.; Ntamack, A.G.; Chu, C.; Schulz, H. An alternative pathway of oleate beta-oxidation in Escherichia coli involving the hydrolysis of a dead end intermediate by a thioesterase (2004), J. Biol. Chem., 279, 11042-11050.
[Partanen 2004] Partanen, S.T.; Novikov, D.K.; Popov, A.N.; Mursula, A.M.; Hiltunen, J.K.; Wierenga, R.K. The 1.3 A crystal structure of human mitochondrial DELTA3-DELTA2-enoyl-CoA isomerase shows a novel mode of binding for the fatty acyl group (2004), J. Mol. Biol., 342, 1197-1208.
[Hubbard 2005] Hubbard, P.A.; Yu, W.; Schulz, H.; Kim, J.J. Domain swapping in the low-similarity isomerase/hydratase superfamily: the crystal structure of rat mitochondrial DELTA3, DELTA2-enoyl-CoA isomerase (2005), Protein Sci., 14, 1545-1555.
[Yu 2006] Yu, W.; Chu, X.; Deng, G.; Liu, X.; Chen, G.; Li, D. Mutation of Lys242 allows DELTA3-DELTA2-enoyl-CoA isomerase to acquire enoyl-CoA hydratase activity (2006), Biochim. Biophys. Acta, 1760, 1874-1883.
[Vydra 2008a] Vydra, J.; Selicharova, I.; Smutna, K.; Sanda, M.; Matouskova, E.; Burskova, E.; Prchalova, M.; Velenska, Z.; Coufal, D.; Jiracek, J. Two-dimensional electrophoretic comparison of metastatic and non-metastatic human breast tumors using in vitro cultured epithelial cells derived from the cancer tissues (2008), BMC Cancer, 8, 107.
[Goepfert 2008] Goepfert, S.; Vidoudez, C.; Tellgren-Roth, C.; Delessert, S.; Hiltunen, J.K.; Poirier, Y. Peroxisomal DELTA(3),DELTA(2)-enoyl CoA isomerases and evolution of cytosolic paralogues in embryophytes (2008), Plant J., 56, 728-742.
[Walewski 2010] Walewski, J.L.; Ge, F.; Gagner, M.; Inabnet, W.B.; Pomp, A.; Branch, A.D.; Berk, P.D. Adipocyte accumulation of long-chain fatty acids in obesity is multifactorial, resulting from increased fatty acid uptake and decreased activity of genes involved in fat utilization (2010), Obes. Surg., 20, 93-107.
[Rasmussen 2011] Rasmussen, A.L.; Diamond, D.L.; McDermott, J.E.; Gao, X.; Metz, T.O.; Matzke, M.M.; Carter, V.S.; Belisle, S.E.; Korth, M.J.; Waters, K.M.; Smith, R.D.; Katze, M.G. Systems virology identifies a mitochondrial fatty acid oxidation enzyme, dodecenoyl coenzyme A delta isomerase, required for hepatitis C virus replication and likely pathogenesis (2011), J. Virol., 85, 11646-11654.
[Geisbrecht 1999b] Geisbrecht, B.; Schulz, K.; Nau, K.; Geraghty, M.; Schulz, H.; Erdmann, R.; Gould, S. Preliminary characterization of Yor180Cp Identification of a novel peroxisomal protein of Saccharomyces cerevisiae involved in fatty acid metabolism (1999), Biochem. Biophys. Res. Commun., 260, 28-34 .
[Onwukwe 2015a] Onwukwe, G.U.; Koski, M.K.; Pihko, P.; Schmitz, W.; Wierenga, R.K. Structures of yeast peroxisomal DELTA3,DELTA2-enoyl-CoA isomerase complexed with acyl-CoA substrate analogues the importance of hydrogen-bond networks for the reactivity of the catalytic base and the oxyanion hole (2015), Acta Crystallogr. Sect. D, 71, 2178-2191 .
[Justus 2014] Justus, J.; Weigand, E. The effect of a moderate zinc deficiency and dietary fat source on the activity and expression of the DELTA3DELTA2-enoyl-CoA isomerase in the liver of growing rats (2014), Biol. Trace Elem. Res., 158, 365-375 .
[Vydra 2008b] Vydra, J.; Selicharova, I.; Smutna, K.; Sanda, M.; Matouskova, E.; Burskova, E.; Prchalova, M.; Velenska, Z.; Coufal, D.; Jiracek, J. Two-dimensional electrophoretic comparison of metastatic and non-metastatic human breast tumors using in vitro cultured epithelial cells derived from the cancer tissues (2008), BMC Cancer, 8, 107 .
[Van Weeghel 2014] Van Weeghel, M.; Ofman, R.; Argmann, C.; Ruiter, J.; Claessen, N.; Oussoren, S.; Wanders, R.; Aten, J.; Houten, S. Identification and characterization of Eci3, a murine kidney-specific DELTA3,DELTA2-enoyl-CoA isomerase (2014), FASEB J., 28, 1365-1374 .
[Onwukwe 2015b] Onwukwe, G.U.; Kursula, P.; Koski, M.K.; Schmitz, W.; Wierenga, R.K. Human DELTA3,DELTA2-enoyl-CoA isomerase, type 2 a structural enzymology study on the catalytic role of its ACBP domain and helix-10 (2015), FEBS J., 282, 746-768 .